11-methyl-trans-dodec-2-enoyl-ACP (cpd11535) in ModelSEED biochemistry

formula C24H43N2O8PRS, charge -1, mass 551.0

Formed in:
- 11-methyl-3-hydroxy-dodecanoyl-ACP <=> H2O + 11-methyl-trans-dodec-2-enoyl-ACP (rxn05398, EC 4.2.1.0)
Consumed in:
- NADPH + H+ + 11-methyl-trans-dodec-2-enoyl-ACP <=> NADP + 11-methyl-dodecanoyl-ACP (rxn05399, EC 1.3.1.0)
- NADH + H+ + 11-methyl-trans-dodec-2-enoyl-ACP <=> NAD + 11-methyl-dodecanoyl-ACP (rxn05442, EC 1.3.1.0)